L-lysine biosynthesis via DAP pathway in Streptococcus pneumoniae (strain JJA)

Class: Amino-acid biosynthesis

Sub-pathway: (S)-tetrahydrodipicolinate from L-aspartate
Step 3 of 4: 4-hydroxy-tetrahydrodipicolinate synthase, gene dapA (SPJ_0955), UniProt C1CE08, EC 4.3.3.7
  L-aspartate 4-semialdehyde + pyruvate = (2S,4S)-4-hydroxy-2,3,4,5-tetrahydrodipicolinate + H2O + H(+) [RHEA:34171]
  Location: Cytoplasm
  Function: Catalyzes the condensation of (S)-aspartate-beta-semialdehyde [(S)-ASA] and pyruvate to 4-hydroxy-tetrahydrodipicolinate (HTPA).
  Evidence for the pathway: by sequence model
Step 4 of 4: 4-hydroxy-tetrahydrodipicolinate reductase, gene dapB (SPJ_1463), UniProt C1CFE0, EC 1.17.1.8
  (S)-2,3,4,5-tetrahydrodipicolinate + NAD(+) + H2O = (2S,4S)-4-hydroxy-2,3,4,5-tetrahydrodipicolinate + NADH + H(+) [RHEA:35323]
  (S)-2,3,4,5-tetrahydrodipicolinate + NADP(+) + H2O = (2S,4S)-4-hydroxy-2,3,4,5-tetrahydrodipicolinate + NADPH + H(+) [RHEA:35331]
  Location: Cytoplasm
  Evidence for the pathway: by sequence model

Sub-pathway: LL-2,6-diaminopimelate from (S)-tetrahydrodipicolinate (acetylase route)
Step 1 of 3: 2,3,4,5-tetrahydropyridine-2,6-dicarboxylate N-acetyltransferase, gene dapH (SPJ_2117), UniProt C1CH25, EC 2.3.1.89
  (S)-2,3,4,5-tetrahydrodipicolinate + acetyl-CoA + H2O = L-2-acetamido-6-oxoheptanedioate + CoA [RHEA:13085]
  Function: Catalyzes the transfer of an acetyl group from acetyl-CoA to tetrahydrodipicolinate.
  Evidence for the pathway: by sequence model
Step 3 of 3: N-acetyldiaminopimelate deacetylase, gene SPJ_2116, UniProt C1CH24, EC 3.5.1.47
  N-acetyl-(2S,6S)-2,6-diaminopimelate + H2O = (2S,6S)-2,6-diaminopimelate + acetate [RHEA:20405]
  Function: Catalyzes the conversion of N-acetyl-diaminopimelate to diaminopimelate and acetate.
  Evidence for the pathway: by sequence model
